Pathway figure: RTK signaling pathways and representative regulatory microRNAs
Paper: MicroRNAs and Growth Factors: An Alliance Propelling Tumor Progression. Merav Kedmi, et al. J Clin Med. 2015 Aug;4(8):1578-1599. PMC4555078, Figure 1
Text mining of the figure suggests these Homo sapiens genes: EGFR, PTEN, MIR455, MTOR, EGR1, FOS, JUN, CDK6, CDK4

Caption: Schematic representation of RTK signaling pathways and representative regulatory microRNAs. Several biochemical signaling pathways are simultaneously activated upon binding of a growth factor (GF) to a receptor tyrosine kinase (RTK). Shown are two major cascades of protein kinases: the RAS-ERK pathway, which culminates in translocation of active ERK molecules to the nucleus, and the PI3K-to-AKT pathway, which requires phosphorylation of the inositol ring of phosphatitylinositol 4,5 bisphosphate at carbon position number 5. Both pathways regulate transcription factors, such as AP1, which comprises dimers of JUN and FOS. Note that many components of the signaling pathways are modulated at the mRNA level by microRNAs. Likewise, several microRNAs are induced or inhibited by RTK signals. They include a large group of microRNA molecules that undergo immediate down-regulation upon activation of EGFR (termed: ID-miRs) and several groups of microRNAs that are up-regulated immediately following RTK activation. For example, the group of IU-miRs is induced as early as 20 min after stimulation of EGFR.
